Organism: Homo sapiens
Category: Metabolite Pathway / Drug Metabolism

## Description
Morphine exerts its analgesic by acting on the mu-opioid receptor of sensory neurons. Binding to the mu-opioid receptor activates associated G(i) proteins. These subsequently act to inhibit adenylate cyclase, reducing the level of intracellular cAMP. G(i) also activates potassium channels and inactivates calcium channels causing the neuron to hyperpolarize. The end result is decreased nerve conduction and reduced neurotransmitter release, which blocks the perception of pain signals.

## Proteins
UDP-glucuronosyltransferase 2B4 (UGT2B4, P06133); Mu-type opioid receptor (OPRM1, P35372); UDP-glucuronosyltransferase 1-3 (UGT1A3, P35503); UDP-glucuronosyltransferase 1-8 (UGT1A8, Q9HAW9); UDP-glucuronosyltransferase 2B15 (UGT2B15, P54855); UDP-glucuronosyltransferase 1-1 (UGT1A1, P22309); UDP-glucuronosyltransferase 2B7 (UGT2B7, P16662); DnaJ homolog subfamily B member 11 (DNAJB11, Q9UBS4); HSP90B1 protein (HSP90B1, Q96GW1); Stromal cell-derived factor 2-like protein 1 (SDF2L1, Q9HCN8); Endoplasmic reticulum resident protein 29 (ERP29, P30040); Protein disulfide-isomerase A4 (PDIA4, P13667); Protein disulfide-isomerase A6 (PDIA6, Q15084); Peptidyl-prolyl cis-trans isomerase B (PPIB, P23284); HYOU1 protein (HYOU1, Q6IN67); Protein disulfide-isomerase A2 (PDIA2, Q13087); 78 kDa glucose-regulated protein (HSPA5, P11021)

## Metabolites
Morphine; Morphine-3-glucuronide; Morphine-6-glucuronide; Normorphine; Uridine 5'-diphosphate; Uridine diphosphate glucuronic acid

## Steps
1. Transport: Morphine [Cytoplasm] => Morphine [Extracellular Space]
2. Morphine => Normorphine
3. Uridine diphosphate glucuronic acid + Morphine => Morphine-6-glucuronide + Uridine 5'-diphosphate; catalyst: UDP-glucuronosyltransferase 1-8 (UGT1A8), UDP-glucuronosyltransferase 2B4 (UGT2B4), UDP-glucuronosyltransferase 1-3 (UGT1A3), UDP-glucuronosyltransferase 2B7 (UGT2B7), UDP-glucuronosyltransferase 2B15 (UGT2B15), UDP-glucuronosyltransferase 1-1 (SDF2L1, PDIA6, HSP90B1, PDIA4, DNAJB11, UGT1A1, HSPA5, HYOU1, PDIA2, PPIB, ERP29); EC 2.4.1.17; in Endoplasmic Reticulum Membrane
4. Uridine diphosphate glucuronic acid + Morphine => Morphine-3-glucuronide + Uridine 5'-diphosphate; catalyst: UDP-glucuronosyltransferase 1-1 (SDF2L1, PDIA6, HSP90B1, PDIA4, DNAJB11, UGT1A1, HSPA5, HYOU1, PDIA2, PPIB, ERP29), UDP-glucuronosyltransferase 2B7 (UGT2B7); EC 2.4.1.17; in Endoplasmic Reticulum Membrane

## Regulation
Activation (+): Morphine [Extracellular Space]; Morphine Activation of Mu-type opioid receptor; Mu-type opioid receptor (OPRM1) [Cell Membrane]

## Linked pathways
Morphine Activation of Mu-type opioid receptor

## References
PMID 16778732, PMID 7905839, PMID 7957926, PMID 7891175, PMID 2159463, PMID 14702039, PMID 15815621, PMID 29706351, PMID 11147971, PMID 10827079

Pathway: Morphine Metabolism Pathway (SMP0000622, PW000598)